Organism: Homo sapiens
Source: CORUM
Cell line: HEK-293T cells
Purification: coimmunoprecipitation; fluorescence microscopy
Reference: PMID 25964651

Subunits (2):
- EXOC5 (exocyst complex component 5): Exocyst complex component 5
- EXOC6 (exocyst complex component 6): Exocyst complex component 6

Complex: Exocyst EXOC5-EXOC6 subcomplex
Synonyms: Exocyst sec10-sec15 subcomplex
Functions: exocytosis
